Pathway: CTP biosynthesis via de novo pathway
Organism: Aeromonas salmonicida (strain A449)

Class: Pyrimidine metabolism

Sub-pathway: UDP from UMP (UMPK route)
Step 1 of 1: Uridylate kinase, gene pyrH (ASA_3158), UniProt A4SQI0, EC 2.7.4.22
  UMP + ATP = UDP + ADP [RHEA:24400]
  Regulation: Allosterically activated by GTP. Inhibited by UTP.
  Location: Cytoplasm
  Function: Catalyzes the reversible phosphorylation of UMP to UDP.
  Evidence for the pathway: by sequence model

Sub-pathway: CTP from UDP
Step 2 of 2: CTP synthase, gene pyrG (ASA_3476), UniProt A4SRC2, EC 6.3.4.2
  UTP + L-glutamine + ATP + H2O = CTP + L-glutamate + ADP + phosphate + 2 H(+) [RHEA:26426]
  L-glutamine + H2O = L-glutamate + NH4(+) [RHEA:15889]
  UTP + NH4(+) + ATP = CTP + ADP + phosphate + 2 H(+) [RHEA:16597]
  Regulation: Allosterically activated by GTP, when glutamine is the substrate; GTP has no effect on the reaction when ammonia is the substrate. The allosteric effector GTP functions by stabilizing the protein conformation that binds the tetrahedral intermediate(s) formed during glutamine hydrolysis. Inhibited by the product CTP, via allosteric rather than competitive inhibition.
  Function: Catalyzes the ATP-dependent amination of UTP to CTP with either L-glutamine or ammonia as the source of nitrogen. Regulates intracellular CTP levels through interactions with the four ribonucleotide triphosphates.
  Evidence for the pathway: by sequence model
